# Gelsemine
KEGG compound C09207

Properties:
  Formula: C20H22N2O2
  Exact mass: 322.1681
  Mol weight: 322.40

Classification:
  Phytochemical compounds > Alkaloids > Alkaloids derived from tryptophan and anthranilic acid > Indole alkaloids
  Natural toxins > Phytotoxins > Alkaloids > Indole alkaloids

Cross-references:
  CAS: 509-15-9
  PubChem: 11398
  ChEBI: 5294
  KNApSAcK: C00001734
  J-GLOBAL: J112.598B
